Pathway figure: Therapeutic Targeting of Toll-Like Receptors for Infectious and Inflammatory           Diseases and Cancer
Paper: Therapeutic Targeting of Toll-Like Receptors for Infectious and Inflammatory           Diseases and Cancer. Luke A. J. O'Neill, et al. Pharmacol Rev. 2009 Jun;61(2):177-197. PMC2846156, F3
Candidate Homo sapiens genes, from OCR of the figure and alias matching: TLR4, MAL, BTK, TRAF6, TRAF3, TBK1, FADD, IRF3, IRF7

Caption: Drugs targeting the TLR4/MD-2 signaling pathway. Activation of TLR4 recruits the adapter pairs Mal/MyD88 and TRAM/TRIF. Signaling through Mal/Myd88 recruits IRAK1, IRAK4, Traf6, and TAK1-binding protein (TAB) to activate the NFκB signaling pathway. Signaling through TRAM/TRIF activates NFκB through TRAF6, but also activates signaling through IRF1 and IRF3 through TRAF3. Several drugs now target the TLR4/MD-2 signaling pathway. Eritoran and the AGP compounds bind to the TLR4/MD-2 lipid IA binding site, monoclonal antibodies (for example the neutralizing antibody from NovImmune, Geneva, Switzerland) bind to TLR4. Soluble peptides, such as the BB loop peptides, target the BB loop on the TIR domain, the region of the protein important in receptor dimerization. The small molecular inhibitor TAK-242 targets the signaling domain of the TIR.
